MNXR187440: reaction in the MetaNetX namespace

Reaction: helicin (MNXM156504) + a reduced two electron carrier (MNXM36) = salicin (MNXM2561) + Acceptor (MNXM8975)
Not balanced or not checked.
Compounds:
- helicin (MNXM156504; chebi:73235), C13H16O7, charge 0, SMILES O=CC1=CC=CC=C1O[C@@H]1O[C@H](CO)[C@@H](O)[C@H](O)[C@H]1O
- a reduced two electron carrier (MNXM36; metacycM:Donor-H2), H4*, charge 0, SMILES [H][*]([H])([H])[H]
- salicin (MNXM2561; chebi:17814), C13H18O7, charge 0, SMILES OCC1=C(O[C@@H]2O[C@H](CO)[C@@H](O)[C@H](O)[C@H]2O)C=CC=C1
- Acceptor (MNXM8975; keggC:C00028)

The same reaction in each source database:
- MetaCyc RXN-18822: helicin + a reduced two electron carrier => salicin + an oxidized electron carrier
- ModelSEED rxn47435: Donor-H2 + 2-formylphenyl beta-D-glucopyranoside = Salicin + Acceptor
